MNXR187147: trans-keto-C61-meroacyl-[acp] synthetase

Reaction: a trans-keto-C61-meroacyl-adenylate + diphosphate + ACP = a trans-keto-C61-meroacyl-[acp] + ATP + H2O
Not balanced or not checked.
Compounds:
- a trans-keto-C61-meroacyl-adenylate (MNXM11199; metacycM:CPD1G-408), C70H127N5O9P, charge -1, SMILES CCCCCCCCCCCCCCCCCC(C)C(=O)CCCCCCCCCCCCCCCCC(C)C1CC1CCCCCCCCCCCCCCCCCCC(=O)OP(=O)([O-])OC[C@H]1O[C@@H](N2C=NC3=C(N)N=CN=C32)[C@H](O)[C@@H]1O
- diphosphate (MNXM11; chebi:33019), HO7P2, charge -3, SMILES [H]OP(=O)([O-])OP(=O)([O-])[O-]
- ACP (MNXM740696; seedM:cpd11493)
- a trans-keto-C61-meroacyl-[acp] (MNXM13083; metacycM:trans-20-CP-22-Me-39-keto-40-Me-C61-ACPs), C74H139N3O10PS*2, charge -1, SMILES [*]N[C@@H](COP(=O)([O-])OCC(C)(C)[C@@H](O)C(=O)NCCC(=O)NCCSC(=O)CCCCCCCCCCCCCCCCCC[C@H]1C[C@@H]1C(C)CCCCCCCCCCCCCCCCC(=O)C(C)CCCCCCCCCCCCCCCCC)C([*])=O
- ATP (MNXM3; chebi:30616), C10H12N5O13P3, charge -4, SMILES NC1=NC=NC2=C1N=CN2[C@@H]1O[C@H](COP(=O)([O-])OP(=O)([O-])OP(=O)([O-])[O-])[C@@H](O)[C@H]1O
- H2O (WATER; mnx:WATER), H2O, charge 0, SMILES [H]O[H]

The same reaction in each source database:
- ModelSEED rxn46900 (trans-keto-C61-meroacyl-[acp] synthetase): H2O + ATP + a trans-keto-C61-meroacyl-[acp] = PPi + ACP + CPD1G-408
